(5Z)-dodecenoate biosynthesis I

Organism: Escherichia coli K-12 MG1655
Source: EcoCyc 27.1

Reactions in order:
1. an (R)-3-hydroxydecanoyl-[acp] => a trans-Δ2-decenoyl-[acp] + H2O (EC 4.2.1.59; RXN-9655)
   enzyme: (3R)-3-hydroxydecanoyl-[acyl-carrier protein] dehydratase, encoded by fabZ (b0180); evidence: experimental, PMID 8910376. Note: The enzyme has broad substrate specificity. The reaction was shown to be reversible in an in vitro fatty acid biosynthesis system, but addition of FabI favored completion of the fatty acid elongation cycle [PMID 7592873] (see pathway fatty acid elongation -- saturated).
   enzyme: 3-hydroxydecanoyl-[acp] dehydrase, encoded by fabA (b0954); evidence: experimental, PMID 8910376
2. a trans-Δ2-decenoyl-[acp] <=> a cis-Δ3-decenoyl-[acp] (EC 5.3.3.14; 5.3.3.14-RXN)
   enzyme: trans-2-decenoyl-ACP isomerase, encoded by fabA (b0954); evidence: experimental, PMID 8910376
3. a cis-Δ3-decenoyl-[acp] [cytosol] + a malonyl-[acp] [cytosol] + H+ [cytosol] => a 3-oxo-cis-Δ5-dodecenoyl-[acp] [cytosol] + a holo-[acyl-carrier protein] [cytosol] + CO2 [cytosol] (EC 2.3.1.179, 2.3.1.41; RXN0-2141)
   enzyme: β-keto-cis-Δ5-dodecenoyl-[acp] synthase, encoded by fabB (b2323); evidence: experimental, PMID 19679654
4. a 3-oxo-cis-Δ5-dodecenoyl-[acp] + NADPH + H+ => a 3R-hydroxy cis Δ5-dodecenoyl-[acp] + NADP+ (EC 1.1.1.100; RXN0-2142)
   enzyme: 3-oxo-cis-Δ5-dodecenoyl-[acp] reductase, encoded by fabG (b1093); evidence: experimental, PMID 8910376
5. a 3R-hydroxy cis Δ5-dodecenoyl-[acp] => H2O + a trans-Δ3-cis-Δ5-dodecenoyl-[acp] (EC 4.2.1.59; RXN0-2144)
   enzyme: 3-hydroxy cis Δ5-dodecenoyl-[acp] dehydratase, encoded by fabZ (b0180); evidence: experimental, PMID 8910376
6. a trans-Δ3-cis-Δ5-dodecenoyl-[acp] + NADH + H+ => NAD+ + a cis-Δ5-dodecenoyl-[acp] (EC 1.3.1.9; RXN0-2145)
   enzyme: cis-Δ5-dodecenoyl-[acp]:NAD+ oxidoreductase, encoded by fabI (b1288); evidence: experimental, PMID 9022698

Genes (6): fabZ, fabA, fabB, fabG, fabI, acpP

Identifier: PWY0-862
Synonyms: (5Z)-dodec-5-enoate biosynthesis I; cis-dodecenoate biosynthesis I
Pathway class: (5Z)-dodecenoate Biosynthesis
Part of: superpathway of unsaturated fatty acids biosynthesis (E. coli); superpathway of fatty acid biosynthesis I (E. coli)
Linked pathways: a cis-Δ5-dodecenoyl-[acp] -> palmitoleate biosynthesis I (from (5Z)-dodec-5-enoate); fatty acid elongation -- saturated
Evidence: experimental
References: PMID 8910376, 8631920, 8567624, 4925195, 24147979

Summary:
The pathway of biosynthesis of unsaturated fatty acids branches from the pathway leading to saturated fatty acids at an (R)-3-hydroxydecanoyl-[acp]. Two dehydratases, FabA and FabZ, function for the most part interchangeably in converting a (3R)-3-hydroxyacyl-[acyl-carrier protein] of various chain lengths, saturated or unsaturated, to the corresponding a trans-2-enoyl-[acyl-carrier protein] unsaturated forms. But FabA has the unique ability of converting some of the a trans-Δ2-decenoyl-[acp] produced to a cis-Δ3-decenoyl-[acp]. The trans form is subsequently reduced and stays in the pathway leading to saturated fatty acids. However, the cis-form cannot be reduced. Instead it serves directly as a substrate for the condensing enzyme, FabB, and the subsequent three reactions shown here that lengthen the chain by two carbon atoms. As might be predicted, mutant strains unable to produce active FabA are unable to make unsaturated fatty acids, but make a normal complement of saturated fatty acids.

Repeated cycling of these four elongation reactions eventually lead to the unsaturated fatty acids, palmitoleate and cis-vaccenate, that are incorporated into various lipids. E.coli produces greater amounts of cis-vaccenate when grown at lower temperature. This modulation is effected by one condensing enzyme, FabF, that initiates elongation of palmitoleate to form cis-vaccenate; it is activated at low temperature.
